# phenylalanine dehydrogenase
EC 1.4.1.20
Class: Oxidoreductases > Acting on the CH-NH2 group of donors > With NAD+ or NADP+ as acceptor
Systematic name: L-phenylalanine:NAD+ oxidoreductase (deaminating)
Also called: L-phenylalanine dehydrogenase; PHD

[Reaction]
L-phenylalanine + H2O + NAD+ = phenylpyruvate + NH3 + NADH + H+

[Reactions in KEGG]
alpha-Amino acid + H2O + NAD+ <=> 2-Oxo acid + Ammonia + NADH + H+ (R00145)
alpha-Amino acid + H2O + NADP+ <=> 2-Oxo acid + Ammonia + NADPH + H+ (R00146)
L-Tyrosine + H2O + NAD+ <=> 3-(4-Hydroxyphenyl)pyruvate + Ammonia + NADH + H+ (R09830)
L-Phenylalanine + H2O + NAD+ <=> Phenylpyruvate + Ammonia + NADH + H+ (R00688)

[Substrates]
L-phenylalanine; H2O; NAD+

[Products]
phenylpyruvate; NH3; NADH; H+

[Pathways]
Tyrosine metabolism (map00350)
Phenylalanine metabolism (map00360)
Phenylalanine, tyrosine and tryptophan biosynthesis (map00400)
Metabolic pathways (map01100)
Biosynthesis of secondary metabolites (map01110)

[Comment]
The enzymes from Bacillus badius and Sporosarcina ureae are highly specific for L-phenylalanine; that from Bacillus sphaericus also acts on L-tyrosine.

[Orthologs]
phenylalanine dehydrogenase (pdh, K00270)

[History]
EC 1.4.1.20 created 1989

[References]
Asano Y et al. Novel phenylalanine dehydrogenases from Sporosarcina ureae and Bacillus sphaericus. Purification and characterization. J Biol Chem 262:10346-54 (1987) PMID:3112142
Asano Y et al. Phenylalanine dehydrogenase of Bacillus badius. Purification, characterization and gene cloning. Eur J Biochem 168:153-9 (1987) PMID:3311741
